MNXR165761: microsomal epoxide hydrolase

Reaction: H(+) + AZD1979 oxetane hydrolysis product = AZD1979 + H2O
Mass and charge balanced.
EC numbers: 3.3.2.9 (microsomal epoxide hydrolase)

The same reaction in each source database:
- MetaCyc RXN-18936: AZD1979 + H2O => M1
- Rhea 15825: AZD1979 + H2O = AZD1979 oxetane hydrolysis product + H(+)
- ModelSEED rxn41378: H2O + (3-(4-((2-oxa-6-azaspiro[3.3]heptan-6-yl)methyl)phenoxy)azetidin-1-yl)(5-(4-methoxyphenyl)-1,3,4-oxadiazol-2-yl)methanone = M1
